Overlapping DEGs constructed from the PPI network by STRING and MCODE plugin app were analyzed again with the KEGG enrichment pathway
Identification of Seven Cell Cycle-Related Genes with Unfavorable Prognosis and Construction of their TF-miRNA-mRNA regulatory network in Breast Cancer. Zhipeng Hong, et al. J Cancer. 2021;12(3):740-753. PMC7778540, F2

Overlapping DEGs constructed from the PPI network by STRING and MCODE plugin app were analyzed again with the KEGG enrichment pathway. (A) A total of 97 DEGs are involved in the PPI network complex. The nodes represent proteins, and the edges indicate the interaction of proteins. Blue circles represent downregulated DEGs, and red and yellow circles represent upregulated DEGs. Yellow circles are identified with the highest score by MCODE module analysis (degree cutoff= 2, node score cutoff= 0.2, k-core = 2, and max. depth = 100). (B) Seven genes (CCNE2, CCNB1, CCNB2, BUB1B, TTK, CDC20 and PTTG1, labeled with a red star) were significantly enriched in the cell cycle pathway, especially in G2/M phases. Mps1 represents TTK; BubR1 represents BUB1B; CycB represents both CCNB1 and CCNB2; and CycE represents CCNE2.
